SMAD3-FOXOs
Signalling relations curated in SPIKE. Organism: Homo sapiens.
Heterdimeric transcription factor between SMAD3 and one of the FOXOs proteins.

Complex with members: SMAD3, Foxos
Downstream: SMAD3-FOXOs activates (+) CDKN2A by transcription regulation [van der Vos 2008, PMID 18391971]